GDP-L-fucose biosynthesis via de novo pathway in Homo sapiens (Human)

Class: Nucleotide-sugar biosynthesis

Sub-pathway: GDP-L-fucose from GDP-alpha-D-mannose
Step 1 of 2: GDP-mannose 4,6 dehydratase, gene GMDS, UniProt O60547, EC 4.2.1.47
  GDP-alpha-D-mannose => GDP-4-dehydro-alpha-D-rhamnose + H2O [RHEA:23820] PMID:9525924
  Cofactors: NADP(+)
  Regulation: Inhibited by GDP-fucose.
  Evidence for the pathway: curator inference (PMID:9525924)
Step 2 of 2: GDP-L-fucose synthase, gene GFUS, UniProt Q13630, EC 1.1.1.271
  GDP-beta-L-fucose + NADP(+) = GDP-4-dehydro-alpha-D-rhamnose + NADPH + H(+) [RHEA:18885] PMID:8910301
  Function: Catalyzes the two-step NADP-dependent conversion of GDP-4-dehydro-6-deoxy-D-mannose to GDP-fucose, involving an epimerase and a reductase reaction.
  Evidence for the pathway: experimental (PMID:8910301)
